2,8-dihydroxyquinoline
Mus musculus, Comparative Toxicogenomics Database, MeSH C049535

Effects on cell and tissue processes:
- [Arsenic affects heterocycle metabolic process] which results in increased abundance of 2,8-dihydroxyquinoline, in Serum (PMID 37888683)
- GW 4064 affects the reaction [[Arsenic affects heterocycle metabolic process] which results in increased abundance of 2,8-dihydroxyquinoline], in Serum (PMID 37888683)
